FAM124B (Homo sapiens): relations recorded in Comparative Toxicogenomics Database

FAM124B is affected by S-(1,2-dichlorovinyl)-L-cysteine [PMID 35811015]; aflatoxin B1 [PMID 27153756]; benzo[a]pyrene [PMID 27901495]; copper(II) sulfate [PMID 19549813]; lipopolysaccharide [PMID 35811015]; nitrogen dioxide [PMID 29935799]; thimerosal [PMID 27188386].